One subsystem of Ankrah2021 - Genome scale metabolic model of Drosophila gut microbe Lactobacillus plantarum (BioModels MODEL2002040006), a genome-scale metabolic model of Lactiplantibacillus plantarum: 12 reactions and 16 genes.

1. Aspartate kinase, EC 2.7.2.4
   L-Aspartate + ATP <=> 4-Phospho-L-aspartate + ADP  (cytoplasm)
   Genes: LpDm1_1418 or LpDm1_1539 or LpDm1_3108

2. Aspartate-semialdehyde dehydrogenase, EC 1.2.1.11
   4-Phospho-L-aspartate + H+ + NADPH <=> L-Aspartate 4-semialdehyde + NADP+ + Phosphate  (cytoplasm)
   Genes: LpDm1_2265

3. Dihydrodipicolinate synthase, EC 4.2.1.52
   L-Aspartate 4-semialdehyde + Pyruvate => 2,3-Dihydrodipicolinate + 2 H2O + H+  (cytoplasm)
   Genes: LpDm1_0645 or LpDm1_0390

4. Dihydrodipicolinate reductase (NADPH), EC 1.17.1.8
   2,3-Dihydrodipicolinate + H+ + NADPH => NADP+ + 2,3,4,5-Tetrahydrodipicolinate  (cytoplasm)
   Genes: LpDm1_2670

5. Tetrahydrodipicolinate succinylase, EC 2.3.1.117
   H2O + Succinyl-CoA + 2,3,4,5-Tetrahydrodipicolinate => CoA + N-Succinyl-2-L-amino-6-oxoheptanedioate  (cytoplasm)
   Genes: LpDm1_2329

6. Succinyldiaminopimelate transaminase, EC 2.6.1.17
   L-Glutamate + N-Succinyl-2-L-amino-6-oxoheptanedioate <=> 2-Oxoglutarate + N-Succinyl-LL-2,6-diaminoheptanedioate  (cytoplasm)
   Genes: LpDm1_3109 or LpDm1_2235

7. Acetyldiaminopimelate transaminase
   2-Oxoglutarate + N6-Acetyl-LL-2,6-diaminoheptanedioate + H+ <=> N-Acetyl-L-2-amino-6-oxopimelate + L-Glutamate  (cytoplasm)
   Genes: non-geneassociatedreaction

8. APAT, EC 2.3.1.89
   Acetyl-CoA + H2O + 2,3,4,5-Tetrahydrodipicolinate <=> N-Acetyl-L-2-amino-6-oxopimelate + CoA  (cytoplasm)
   Genes: LpDm1_2329

9. Succinyl-diaminopimelate desuccinylase, EC 3.5.1.18
   H2O + N-Succinyl-LL-2,6-diaminoheptanedioate => LL-2,6-Diaminoheptanedioate + Succinate  (cytoplasm)
   Genes: LpDm1_1813 or LpDm1_0173

10. Diaminopimelate epimerase, EC 5.1.1.7
   LL-2,6-Diaminoheptanedioate <=> meso-2,6-Diaminoheptanedioate  (cytoplasm)
   Genes: LpDm1_1487

11. Diaminopimelate decarboxylase, EC 4.1.1.20
   meso-2,6-Diaminoheptanedioate + H+ => CO2 + L-Lysine  (cytoplasm)
   Genes: LpDm1_2802

12. Acetyl diaminopimelate deacetylase, EC 3.5.1.47
   N6-Acetyl-LL-2,6-diaminoheptanedioate + H2O + H+ => LL-2,6-Diaminoheptanedioate + Acetate  (cytoplasm)
   Genes: LpDm1_2330

Subsystem: Lysine biosynthesis